Estradiol
Acanthopagrus schlegelii, Comparative Toxicogenomics Database, MeSH D004958

Estradiol results in decreased expression of mRNA:
- GHR, GHR1, IGF1 (PMID 20467862)
